4-Hydroxyprotoasukamycin
KEGG compound C21146

## Properties
* Formula: C31H34N2O6
* Exact mass: 530.2417
* Mol weight: 530.6115

## Reactions
* Protoasukamycin + NADH + H+ + Oxygen <=> 4-Hydroxyprotoasukamycin + NAD+ + H2O (R11155, EC 1.14.13.215)

## Cross-references
* PubChem: 313046626
